Pathway figure: Potential molecular mechanism of CSE anti-hyperlipidemia
Paper: Coix Seed Extract Attenuates Glycolipid Metabolism Disorder in Hyperlipidemia Mice Through PPAR Signaling Pathway Based on Metabolomics and Network Pharmacology. Min Wang, et al. Foods. 2025 Mar;14(5). PMC11899454, F7

Caption: The potential molecular mechanism of CSE anti-hyperlipidemia. CSE ameliorated hyperlipidemia in HFD-induced mice by decreasing the expression levels of fat synthesis genes and increasing the level of lipolysis genes through the PPAR signaling pathway in the liver. In the intestinal tract, SCE decreased the harmful bacteria and increased the beneficial bacteria. Moreover, the metabolites from bacteria of L-cysteine, succinate, and bile acids could cross the intestinal barrier and regulate the PPAR signaling pathway
